Organism: Desulfatibacillum aliphaticivorans

Member: 7-cyano-7-deazaguanine synthase, gene queC (Dalk_4152), UniProt B8FMW6, EC 6.3.4.20
  7-carboxy-7-carbaguanine + NH4(+) + 2 ATP => 7-cyano-7-carbaguanine + 2 AMP + 2 diphosphate + 2 H(+) [RHEA:27982]
  7-carboxy-7-carbaguanine + ATP + H(+) => 7-carboxyadenylyl-7-carbaguanine + diphosphate [RHEA:85175]
  7-carboxyadenylyl-7-carbaguanine + NH4(+) => 7-amido-7-carbaguanine + AMP + 2 H(+) [RHEA:85179]
  7-amido-7-carbaguanine + ATP => 7-iminomethyladenylyl-7-carbaguanine + diphosphate [RHEA:85183]
  7-iminomethyladenylyl-7-carbaguanine => 7-cyano-7-carbaguanine + AMP + H(+) [RHEA:85187]
  Cofactors: Zn(2+)
  Function: Catalyzes the ATP-dependent conversion of 7-carboxy-7-deazaguanine (CDG) to 7-cyano-7-deazaguanine (preQ(0)).
  Evidence for the pathway: by sequence model

Pathway: 7-cyano-7-deazaguanine biosynthesis (purine metabolism) in Desulfatibacillum aliphaticivorans.
